glc operon protein GlcG
KEGG ortholog K11477
Symbol: glcG

[Genes in model organisms]
  Escherichia coli K-12 MG1655: glcG
  Pseudomonas aeruginosa PAO1: PA5352
